# 3,4-Dideoxy-4-amino-D-arabino-heptulosonate 7-phosphate synthase
KEGG ortholog K16019
Symbol: rifH

[Reactions catalysed]
* Iminoerythrose 4-phosphate + Phosphoenolpyruvate + H2O <=> AminoDAHP + Orthophosphate (R06591)

[Pathways]
* Biosynthesis of ansamycins (map01051)
* Biosynthesis of secondary metabolites (map01110)
